rac3b (ZFIN:ZDB-GENE-080220-21)
Organism: Danio rerio
Type: Gene Ontology causal activity model

Annotated activities:
- rac3b acts causally upstream of or within actomyosin structure organization [PMID 29610331]
- rac3b acts causally upstream of or within rhombomere boundary formation [PMID 29610331]